Glutamate-1-semialdehyde 2,1-aminomutase (hemL, PA3977); also called GSA, Glutamate-1-semialdehyde aminotransferase, GSA-AT

Organism: Pseudomonas aeruginosa PAO1
Location: Cytoplasm (Potential)
General function: Involved in glutamate-1-semialdehyde 2,1-aminomutase activity
Specific function: (S)-4-amino-5-oxopentanoate = 5- aminolevulinate

Metabolites:
(S)-4-Amino-5-oxopentanoate; 5-Aminolevulinic acid

Gene Ontology:
Function: binding; catalytic activity; cofactor binding; glutamate-1-semialdehyde 2,1-aminomutase activity; intramolecular transferase activity; intramolecular transferase activity, transferring amino groups; isomerase activity; pyridoxal phosphate binding; transaminase activity; transferase activity; transferase activity, transferring nitrogenous groups
Process: biosynthetic process; cellular biosynthetic process; heterocycle biosynthetic process; metabolic process; tetrapyrrole biosynthetic process